Equation: 4-hydroxy-3-(all-trans-nonaprenyl)benzoate + 2 reduced [2Fe-2S]-[ferredoxin] + O2 + 2 H(+) = 3,4-dihydroxy-5-(all-trans-nonaprenyl)benzoate + 2 oxidized [2Fe-2S]-[ferredoxin] + H2O
Left side:
- 4-hydroxy-3-(all-trans-nonaprenyl)benzoate [4-hydroxy-3-all-trans-nonaprenylbenzoate]: CHEBI:84502; formula C52H77O3, charge -1; SMILES CC(C)=CCC/C(C)=C/CC/C(C)=C/CC/C(C)=C/CC/C(C)=C/CC/C(C)=C/CC/C(C)=C/CC/C(C)=C/CC/C(C)=C/Cc1cc(C(=O)[O-])ccc1O
- O2 [dioxygen]: CHEBI:15379; formula O2, charge 0; SMILES O=O
- 2 x reduced [2Fe-2S]-[ferredoxin]: GENERIC:10001; reactive part [2Fe-2S](1+) (CHEBI:33738)
- 2 x H(+) [hydron]: CHEBI:15378; formula H, charge 1; SMILES [H+]
Right side:
- 3,4-dihydroxy-5-(all-trans-nonaprenyl)benzoate [3-nonaprenyl-4,5-dihydroxybenzoate]: CHEBI:62789; formula C52H77O4, charge -1; SMILES CC(C)=CCC/C(C)=C/CC/C(C)=C/CC/C(C)=C/CC/C(C)=C/CC/C(C)=C/CC/C(C)=C/CC/C(C)=C/CC/C(C)=C/Cc1cc(C(=O)[O-])cc(O)c1O
- H2O [water]: CHEBI:15377; formula H2O, charge 0; SMILES O
- 2 x oxidized [2Fe-2S]-[ferredoxin]: GENERIC:10000; reactive part [2Fe-2S](2+) (CHEBI:33737)
Reaction SMILES (left to right): CC(C)=CCC/C(C)=C/CC/C(C)=C/CC/C(C)=C/CC/C(C)=C/CC/C(C)=C/CC/C(C)=C/CC/C(C)=C/CC/C(C)=C/CC1=CC(C(=O)[O-])=CC=C1O.S1[Fe]S[Fe+]1.S1[Fe]S[Fe+]1.O=O.[H+].[H+]>>CC(C)=CCC/C(C)=C/CC/C(C)=C/CC/C(C)=C/CC/C(C)=C/CC/C(C)=C/CC/C(C)=C/CC/C(C)=C/CC/C(C)=C/CC1=CC(C(=O)[O-])=CC(O)=C1O.S1[Fe+]S[Fe+]1.S1[Fe+]S[Fe+]1.[H]O[H]
Status: approved, chemically balanced.
Specific form of: a 4-hydroxy-3-(all-trans-polyprenyl)benzoate + 2 reduced [2Fe-2S]-[ferredoxin] + O2 + 2 H(+) = a 3,4-dihydroxy-5-(all-trans-polyprenyl)benzoate + 2 oxidized [2Fe-2S]-[ferredoxin] + H2O (RHEA:81195)

Literature: PMID:38425362

Enzyme classification: EC 1.14.15.45, 4-hydroxy-3-polyprenylbenzoate 5-hydroxylase
Gene Ontology function: GO:0106364 4-hydroxy-3-all-trans-polyprenylbenzoate oxygenase activity
Cross-references: MetaCyc RXN-9278
Rhea entry RHEA:81255.
